One subsystem of OptFlux repository model iAC560, a genome-scale metabolic model of Leishmania major strain Friedlin: 1 reaction and 1 gene.

1. Nitrate reductase, EC 1.7.1.1
   H2O + NAD+ + Nitrite → H + Nicotinamide adenine dinucleotide reduced + Nitrate  (cytosol)
   Genes: LmjF30.0610

Subsystem: *Nitrogen metabolism